Pathway figure: Hepatic insulin resistance and de novo lipogenesis in the development of MASLD discussed in the text
Paper: Molecular mechanisms of metabolic dysfunction-associated steatotic liver disease (MASLD): functional analysis of glucose and fructose metabolism pathways. Naila Rabbani, et al. Clin Sci (Lond). 2025 Nov;139(21). PMC12687463, F3
Possible Homo sapiens genes, matched automatically to the figure's text: AKT1, AKT2, PDK1, IRS1, FASN, PCK1, GCK, ACLY

Caption: Greyed out pathway of IRS-2 indicates decreased down-regulation of gluconeogenesis and yellow highlighted IRS-2 promoter elements involved in down-regulation, hexosamine pathway O-GlcNAc modification of GCK and ChREBP and MG-linked activation of the UPR in MASLD—see text. Other contributory mechanisms are described in [92]
